Pathway figure: Peripheral and central kynurenine pathway interaction
Paper: The common inflammatory etiology of depression and cognitive impairment: a therapeutic target. David J Allison, et al. J Neuroinflammation. 2014;11:151. PMC4156619, Figure 2
Text mining of the figure suggests these Homo sapiens genes: TDO2, TYRP1, IDO1, TSTD1

Caption: Peripheral and central kynurenine pathway interaction. As indoleamine 2,3-dioxygenase (IDO) and tryptophan 2,3-dioxygenase (TDO) are found at only very low concentrations within the brain, concentrations of within-brain tryptophan (TRP) and kynurenines are largely dependent on those from the periphery. TRP from the periphery competes with other large neutral amino acids (LNAA) for passage across the blood brain barrier (BBB) to be used in the synthesis of serotonin (5-HT). Kynurenine (KYN) and 3-hydroxykynurenine (3-HK) are also capable of crossing the BBB whereby they participate in the production of kynurenic acid (KYNA) and quinolinic acid (QUIN) which do not easily cross it.
